DUMP biosynthesis in Rhodococcus opacus (strain B4)

Class: Pyrimidine metabolism

Sub-pathway: dUMP from dCTP
Step 1 of 1: dCTP deaminase, dUMP-forming, gene dcd (ROP_54420), UniProt C1AWB6, EC 3.5.4.30
  dCTP + 2 H2O = dUMP + NH4(+) + diphosphate [RHEA:19205]
  Evidence for the pathway: by sequence model
